hypusine biosynthesis

Organism: Arabidopsis thaliana
Source: AraCyc 15.0

Reaction steps:
1. spermidine + NAD+ => dehydrospermidine + NADH + H+ (RXN-13414)
   enzyme: AT5G05920, encoded by AT5G05920.1; evidence: computational
2. dehydrospermidine + a [deoxyhypusine synthase]-L-lysine => a [deoxyhypusine synthase]-N-(4-aminobutylidene)-lysine + propane-1,3-diamine (RXN-13415)
   enzyme: AT5G05920, encoded by AT5G05920.1; evidence: computational
3. a [deoxyhypusine synthase]-N-(4-aminobutylidene)-lysine + an [eIF5A-precursor]-lysine => an [eIF5A-precursor]-N-(4-aminobutylidene)-lysine + a [deoxyhypusine synthase]-L-lysine + H+ (RXN-13416)
   enzyme: AT5G05920, encoded by AT5G05920.1; evidence: computational
4. an [eIF5A-precursor]-N-(4-aminobutylidene)-lysine + NADH + H+ => an [eIF5A-precursor]-deoxyhypusine + NAD+ (RXN-13417)
   enzyme: AT5G05920, encoded by AT5G05920.1; evidence: computational
5. an [eIF5A-precursor]-deoxyhypusine + oxygen + a reduced electron acceptor => an [eIF5A]-hypusine + H2O + an oxidized electron acceptor (EC 1.14.99.29; DEOXYHYPUSINE-MONOOXYGENASE-RXN)
   enzyme: deoxyhypusine monooxygenase, encoded by AT3G62530.1, AT3G43260.1, AT3G58180.1; evidence: computational

Genes (4): DHS, AT3G62530, AT3G43260, AT3G58180

Identifier: PWY-5905
Pathway class: Modification of Amino Acid Within Proteins
Evidence: author statement
References: PMID 16452303, 14682621

Summary:
The eukaryotic translation initiation factor 5A (eIF-5A), which is present in all eukaryotic cells, must be activated by post translational modification before it can participate in the initiation of protein synthesis. The modification involves the addition of a n-butylamine residue (derived from spermidine) to a highly conserved lysine in the eIF-5A protein [PMID 11278418]. This results in the formation of an unusual amino acid called hypusine. The biosynthesis of hypusine occurs exclusively within the eIF-5A precursor, and is catalyzed by two enzymatic steps, deoxyhypusine synthase (DHS) and deoxyhypusine hydroxylase (DOHH) [PMID 10542236]. 

The biosynthesis of hypusine is found in all eukaryotes and the DHS and DOHH enzymes are highly conserved, indicating that the fundamental cellular function of elF5A is maintained from plants to mammals. DHS enzymes have been isolated and characterized from several animals and plants. The second enzyme (DOHH) has been charaterized from mammals, and homologs were identified in the Arabidopsis and Oryza genomes.

In tomato there is an increase in the abundance of DHS mRNA as well as elf5A mRNA in senescing flowers and fruits and in environmentally stressed leaves, suggesting that this enzyme plays a role in programmed cell death [PMID 11278418]. The antisense suppression of deoxyhypusine synthase in tomato dealys fruit softening and alters growth and development [PMID 15951486].

The strict substrate specificity for hypusine modification provides possible drug targeting of these enzymes, particularly in aberrant cell proliferation [PMID 17476569].
